Organism: Homo sapiens

Complexes listed under this subunit:
H7C0V9, [this subunit] [PDB; PDB:6har]

Subunit: Q8N2U3